ZYG11A (Homo sapiens): relations recorded in Comparative Toxicogenomics Database
This database curates links between chemicals and genes. Its gene-to-gene pairs are inferred by rule, often only because both genes are linked to the same chemical, so the cited papers may not show a direct effect.

ZYG11A has its expression controlled by NOG [PMID 27188386].
ZYG11A is affected by CGP 52608 [PMID 28238834]; N(alpha)-methyl-L-tryptophan [PMID 31054353]; all-trans-retinoic acid [PMID 23724009, 33167477]; benzo[a]pyrene [PMID 27901495]; dorsomorphin [PMID 27188386]; entinostat [PMID 26272509, 27188386]; panobinostat [PMID 26272509, 27188386]; potassium chromate [PMID 22714537]; trichostatin A [PMID 24935251, 26272509, 27188386]; valproic acid [PMID 23179753, 24383497, 24935251, 25979313, 26272509, 27188386 and 1 more].
ZYG11A is in a complex with RORA.